Curated chemical-gene interactions, Comparative Toxicogenomics Database
Organism: Mus musculus

Interactions in context:
- the compound analog inhibits the reaction [Lipopolysaccharides affects the localization of FOS protein] (PMID 25451593)
- the compound analog inhibits the reaction [Lipopolysaccharides results in increased expression of IL1B mRNA] (PMID 25451593)
- the compound analog inhibits the reaction [Lipopolysaccharides results in increased secretion of IL1B protein] (PMID 25451593)
- the compound analog inhibits the reaction [Lipopolysaccharides results in increased expression of IL6 mRNA] (PMID 25451593)
- the compound analog inhibits the reaction [Lipopolysaccharides results in increased secretion of IL6 protein] (PMID 25451593)
- the compound analog inhibits the reaction [Lipopolysaccharides affects the localization of JUN protein] (PMID 25451593)
- the compound analog inhibits the reaction [Lipopolysaccharides results in increased phosphorylation of MAPK1 protein] (PMID 25451593)
- the compound analog inhibits the reaction [Lipopolysaccharides results in increased phosphorylation of MAPK3 protein] (PMID 25451593)
- the compound analog inhibits the reaction [Lipopolysaccharides results in increased phosphorylation of MAPK8 protein] (PMID 25451593)
- the compound analog inhibits the reaction [Lipopolysaccharides results in increased phosphorylation of MAPK9 protein] (PMID 25451593)
- the compound analog inhibits the reaction [Lipopolysaccharides results in increased degradation of NFKBIA protein] (PMID 25451593)
- the compound analog inhibits the reaction [Lipopolysaccharides results in increased expression of NOS2 mRNA] (PMID 25451593)
- the compound analog inhibits the reaction [Lipopolysaccharides affects the localization of RELA protein] (PMID 25451593)
- the compound analog inhibits the reaction [Lipopolysaccharides results in increased expression of TNF mRNA] (PMID 25451593)
- the compound analog inhibits the reaction [Lipopolysaccharides results in increased secretion of TNF protein] (PMID 25451593)

Effects on cell and tissue processes:
- the compound analog inhibits the reaction [Lipopolysaccharides results in increased positive regulation of ERK1 and ERK2 cascade], in Blood, Macrophages, Cell Line, Transformed (PMID 25451593)
- the compound analog inhibits the reaction [Lipopolysaccharides results in increased positive regulation of JNK cascade], in Blood, Macrophages, Cell Line, Transformed (PMID 25451593)
- the compound analog inhibits the reaction [Lipopolysaccharides results in increased positive regulation of macrophage activation], in Blood, Macrophages, Cell Line, Transformed (PMID 25451593)
- the compound analog inhibits the reaction [Lipopolysaccharides results in increased positive regulation of NF-kappaB transcription factor activity], in Blood, Macrophages, Cell Line, Transformed (PMID 25451593)
- the compound analog inhibits the reaction [Lipopolysaccharides results in increased positive regulation of p38MAPK cascade], in Blood, Macrophages, Cell Line, Transformed (PMID 25451593)

Compound: licochalcone B (MeSH C541528)
